RHEA:24296: dihydroorotase (part 2 of 2)

Enzyme classification: EC 3.5.2.3, dihydroorotase
Equation: (S)-dihydroorotate + H2O = N-carbamoyl-L-aspartate + H(+)
Left side:
- (S)-dihydroorotate: CHEBI:30864; formula C5H5N2O4, charge -1; SMILES O=C1C[C@@H](C(=O)[O-])NC(=O)N1
- H2O [water]: CHEBI:15377; formula H2O, charge 0; SMILES O
Right side:
- N-carbamoyl-L-aspartate [N-carbamoyl-L-aspartate(2−)]: CHEBI:32814; formula C5H6N2O5, charge -2; SMILES NC(=O)N[C@@H](CC(=O)[O-])C(=O)[O-]
- H(+) [hydron]: CHEBI:15378; formula H, charge 1; SMILES [H+]
Reaction SMILES (left to right): O=C1C[C@@H](C(=O)[O-])NC(=O)N1.[H]O[H]>>NC(=O)N[C@@H](CC(=O)[O-])C(=O)[O-].[H+]
Status: approved, chemically balanced.
Gene Ontology function: GO:0004151 dihydroorotase activity
Cross-references: Reactome R-HSA-73571.5; EcoCyc DIHYDROOROT-RXN; MetaCyc DIHYDROOROT-RXN; KEGG R01993

- Methanosarcina mazei (strain ATCC BAA-159 / DSM 3647 / Goe1 / Go1 / JCM 11833 / OCM 88) (Methanosarcina frisia): pyrC, Dihydroorotase (Q8PVF4; by sequence model)
- Methanosphaera stadtmanae (strain ATCC 43021 / DSM 3091 / JCM 11832 / MCB-3): pyrC, Dihydroorotase (Q2NHZ6; by sequence model)
- Methanothermobacter thermautotrophicus (strain ATCC 29096 / DSM 1053 / JCM 10044 / NBRC 100330 / Delta H) (Methanobacterium thermoautotrophicum): pyrC, Dihydroorotase (O27199; by sequence model)
- Methylobacillus flagellatus (strain ATCC 51484 / DSM 6875 / VKM B-1610 / KT): pyrC, Dihydroorotase (Q1GYZ0; by sequence model)
- Microcystis aeruginosa (strain NIES-843 / IAM M-2473): pyrC, Dihydroorotase (B0JQJ1; by sequence model)
- Mus musculus (Mouse): Cad, Multifunctional protein CAD (B2RQC6; by similarity)
- Mycobacterium bovis (strain ATCC BAA-935 / AF2122/97): pyrC, Dihydroorotase (Q7U057; by sequence model)
- Mycobacterium leprae (strain TN): pyrC, Dihydroorotase (Q9CCR4; by sequence model)
- Mycobacterium tuberculosis (strain ATCC 25618 / H37Rv): pyrC, Dihydroorotase (P9WHL3; by sequence model)
- Mycobacterium tuberculosis (strain CDC 1551 / Oshkosh): pyrC, Dihydroorotase (P9WHL2; by sequence model)
- Mycosarcoma maydis (Corn smut fungus) (Ustilago maydis): PYR3, Dihydroorotase (P31301)
- Neisseria gonorrhoeae (strain ATCC 700825 / FA 1090): pyrC, Dihydroorotase (Q5F9Y1; by sequence model)
- Neisseria gonorrhoeae (strain NCCP11945): pyrC, Dihydroorotase (B4RJT2; by sequence model)
- Neisseria meningitidis serogroup A / serotype 4A (strain DSM 15465 / Z2491): pyrC, Dihydroorotase (Q9JVD6; by sequence model)
- Neisseria meningitidis serogroup B (strain ATCC BAA-335 / MC58): pyrC, Dihydroorotase (Q9K0D1; by sequence model)
- Neisseria meningitidis serogroup C (strain 053442): pyrC, Dihydroorotase (A9M2W6; by sequence model)
- Neisseria meningitidis serogroup C / serotype 2a (strain ATCC 700532 / DSM 15464 / FAM18): pyrC, Dihydroorotase (A1KSU5; by sequence model)
- Nitrosococcus oceani (strain ATCC 19707 / BCRC 17464 / JCM 30415 / NCIMB 11848 / C-107): pyrC, Dihydroorotase (Q3J872; by sequence model)
- Nitrosomonas europaea (strain ATCC 19718 / CIP 103999 / KCTC 2705 / NBRC 14298): pyrC, Dihydroorotase (Q82WF3; by sequence model)
- Nitrosomonas eutropha (strain DSM 101675 / C91 / Nm57): pyrC, Dihydroorotase (Q0AFI1; by sequence model)
- Novosphingobium aromaticivorans (strain ATCC 700278 / DSM 12444 / CCUG 56034 / CIP 105152 / NBRC 16084 / F199): pyrC, Dihydroorotase (Q2G9U3; by sequence model)
- Oryza sativa subsp. japonica (Rice): PYRC, Dihydroorotase, mitochondrial (Q0JJD1)
- Parasynechococcus marenigrum (strain WH8102): pyrC, Dihydroorotase (Q7U618; by sequence model)
- Pectobacterium atrosepticum (strain SCRI 1043 / ATCC BAA-672) (Erwinia carotovora subsp. atroseptica): pyrC, Dihydroorotase (Q6D698; by sequence model)
- Pectobacterium carotovorum subsp. carotovorum (strain PC1): pyrC, Dihydroorotase (C6DKU3; by sequence model)
- Pediococcus pentosaceus (strain ATCC 25745 / CCUG 21536 / LMG 10740 / 183-1w): pyrC, Dihydroorotase (Q03HB2; by sequence model)
- Pelobacter propionicus (strain DSM 2379 / NBRC 103807 / OttBd1): pyrC, Dihydroorotase (A1AS12; by sequence model)
- Pelotomaculum thermopropionicum (strain DSM 13744 / JCM 10971 / SI): pyrC, Dihydroorotase (A5D1A4; by sequence model)
- Photobacterium profundum (strain SS9): pyrC, Dihydroorotase (Q6LPI7; by sequence model)
- Photorhabdus laumondii subsp. laumondii (strain DSM 15139 / CIP 105565 / TT01) (Photorhabdus luminescens subsp. laumondii): pyrC, Dihydroorotase (Q7N5W0; by sequence model)
- Picosynechococcus sp. (strain ATCC 27264 / PCC 7002 / PR-6) (Agmenellum quadruplicatum): pyrC, Dihydroorotase (B1XI96; by sequence model)
- Pseudoalteromonas atlantica (strain T6c / ATCC BAA-1087): pyrC, Dihydroorotase (Q15YC5; by sequence model)
- Pseudomonas aeruginosa (strain ATCC 15692 / DSM 22644 / CIP 104116 / JCM 14847 / LMG 12228 / 1C / PRS 101 / PAO1): pyrC, Dihydroorotase (P72170; by sequence model)
- Pseudomonas aeruginosa (strain LESB58): pyrC, Dihydroorotase (B7UVV3; by sequence model)
- Pseudomonas aeruginosa (strain UCBPP-PA14): pyrC, Dihydroorotase (Q02QZ8; by sequence model)
- Pseudomonas entomophila (strain DSM 28517 / CCUG 61470 / CECT 7985 / L48): pyrC, Dihydroorotase (Q1IE05; by sequence model)
- Pseudomonas fluorescens (strain ATCC BAA-477 / NRRL B-23932 / Pf-5): pyrC, Dihydroorotase (Q4K747; by sequence model)
- Pseudomonas fluorescens (strain Pf0-1): pyrC, Dihydroorotase (Q3K7J8; by sequence model)
- Pseudomonas fluorescens (strain SBW25): pyrC, Dihydroorotase (C3KBZ0; by sequence model)
- Pseudomonas paraeruginosa (strain DSM 24068 / PA7) (Pseudomonas aeruginosa (strain PA7)): pyrC, Dihydroorotase (A6V1R9; by sequence model)
- Pseudomonas putida (strain ATCC 47054 / DSM 6125 / CFBP 8728 / NCIMB 11950 / KT2440): pyrC, Dihydroorotase (Q88NW7; by sequence model)
- Pseudomonas putida (strain ATCC 700007 / DSM 6899 / JCM 31910 / BCRC 17059 / LMG 24140 / F1): pyrC, Dihydroorotase (A5VZH8; by sequence model)
- Pseudomonas putida (strain GB-1): pyrC, Dihydroorotase (B0KUE9; by sequence model)
- Pseudomonas putida (strain W619): pyrC, Dihydroorotase (B1J4I2; by sequence model)
- Pseudomonas savastanoi pv. phaseolicola (strain 1448A / Race 6) (Pseudomonas syringae pv. phaseolicola (strain 1448A / Race 6)): pyrC, Dihydroorotase (Q48F12; by sequence model)
- Pseudomonas syringae pv. syringae (strain B728a): pyrC, Dihydroorotase (Q4ZPJ8; by sequence model)
- Pseudomonas syringae pv. tomato (strain ATCC BAA-871 / DC3000): pyrC, Dihydroorotase (Q87XM1; by sequence model)
- Psychromonas ingrahamii (strain DSM 17664 / CCUG 51855 / 37): pyrC, Dihydroorotase (A1SX20; by sequence model)
- Pyrobaculum aerophilum (strain ATCC 51768 / DSM 7523 / JCM 9630 / CIP 104966 / NBRC 100827 / IM2): pyrC, Dihydroorotase (Q8ZZC7; by sequence model)
- Pyrococcus abyssi (strain GE5 / Orsay): pyrC, Dihydroorotase (Q9UXV6; by sequence model)
- Pyrococcus furiosus (strain ATCC 43587 / DSM 3638 / JCM 8422 / Vc1): pyrC, Dihydroorotase (Q8U4A0; by sequence model)
- Pyrococcus horikoshii (strain ATCC 700860 / DSM 12428 / JCM 9974 / NBRC 100139 / OT-3): pyrC, Dihydroorotase (O57740; by sequence model)
- Ralstonia nicotianae (strain ATCC BAA-1114 / GMI1000) (Ralstonia solanacearum): pyrC, Dihydroorotase (Q8Y249; by sequence model)
- Ralstonia pickettii (strain 12J): pyrC, Dihydroorotase (B2UFJ8; by sequence model)
- Rhizobium etli (strain ATCC 51251 / DSM 11541 / JCM 21823 / NBRC 15573 / CFN 42): pyrC, Dihydroorotase (Q2KCZ6; by sequence model)
- Rhizobium etli (strain CIAT 652): pyrC, Dihydroorotase (B3Q0A1; by sequence model)
- Rhizobium johnstonii (strain DSM 114642 / LMG 32736 / 3841) (Rhizobium leguminosarum bv. viciae): pyrC, Dihydroorotase (Q1MM16; by sequence model)
- Rhizobium leguminosarum bv. trifolii (strain WSM2304): pyrC, Dihydroorotase (B5ZNS1; by sequence model)
- Rhizobium meliloti (strain 1021) (Ensifer meliloti) (Sinorhizobium meliloti): pyrC, Dihydroorotase (Q92SC7; by sequence model)
- Rhizobium rhizogenes (strain K84 / ATCC BAA-868) (Agrobacterium radiobacter): pyrC, Dihydroorotase (B9J8H5; by sequence model)
- Rhodopirellula baltica (strain DSM 10527 / NCIMB 13988 / SH1): pyrC, Putative dihydroorotase (Q7UNR2; by similarity)
- Roseobacter denitrificans (strain ATCC 33942 / OCh 114) (Erythrobacter sp. (strain OCh 114)) (Roseobacter denitrificans): pyrC, Dihydroorotase (Q163V6; by sequence model)
- Rubrobacter xylanophilus (strain DSM 9941 / JCM 11954 / NBRC 16129 / PRD-1): pyrC, Dihydroorotase (Q1AVY7; by sequence model)
- Ruegeria pomeroyi (strain ATCC 700808 / DSM 15171 / DSS-3) (Silicibacter pomeroyi): pyrC, Dihydroorotase (Q5LQ43; by sequence model)
- Ruegeria sp. (strain TM1040) (Silicibacter sp.): pyrC, Dihydroorotase (Q1GFQ7; by sequence model)
- Ruminiclostridium cellulolyticum (strain ATCC 35319 / DSM 5812 / JCM 6584 / H10) (Clostridium cellulolyticum): pyrC, Dihydroorotase (B8I770; by sequence model)
- Saccharolobus solfataricus (strain ATCC 35092 / DSM 1617 / JCM 11322 / P2) (Sulfolobus solfataricus): pyrC, Dihydroorotase (Q9UX05; by sequence model)
- Saccharomyces cerevisiae (strain ATCC 204508 / S288c) (Baker's yeast): URA4, Dihydroorotase (P20051; physiological direction right-to-left; curator inference; PMID:2897615)
- Salmonella agona (strain SL483): pyrC, Dihydroorotase (B5F944; by sequence model)
- Salmonella arizonae (strain ATCC BAA-731 / CDC346-86 / RSK2980): pyrC, Dihydroorotase (A9MH00; by sequence model)
- Salmonella choleraesuis (strain SC-B67): pyrC, Dihydroorotase (Q57QJ4; by sequence model)
- Salmonella dublin (strain CT_02021853): pyrC, Dihydroorotase (B5FL01; by sequence model)
- Salmonella enteritidis PT4 (strain P125109): pyrC, Dihydroorotase (B5QY02; by sequence model)
- Salmonella gallinarum (strain 287/91 / NCTC 13346): pyrC, Dihydroorotase (B5RBD7; by sequence model)
- Salmonella heidelberg (strain SL476): pyrC, Dihydroorotase (B4TET5; by sequence model)
- Salmonella newport (strain SL254): pyrC, Dihydroorotase (B4T2Z5; by sequence model)
- Salmonella paratyphi A (strain AKU_12601): pyrC, Dihydroorotase (B5BBC6; by sequence model)
- Salmonella paratyphi A (strain ATCC 9150 / SARB42): pyrC, Dihydroorotase (Q5PGW5; by sequence model)
- Salmonella paratyphi B (strain ATCC BAA-1250 / SPB7): pyrC, Dihydroorotase (A9N5P9; by sequence model)
- Salmonella paratyphi C (strain RKS4594): pyrC, Dihydroorotase (C0Q845; by sequence model)
- Salmonella schwarzengrund (strain CVM19633): pyrC, Dihydroorotase (B4TSS5; by sequence model)
- Salmonella typhi: pyrC, Dihydroorotase (Q8Z7L2; by sequence model)
- Salmonella typhimurium (strain LT2 / SGSC1412 / ATCC 700720): pyrC, Dihydroorotase (P06204; by sequence model)
- Schizosaccharomyces pombe (strain 972 / ATCC 24843) (Fission yeast): ura2, Probable dihydroorotase (Q9UTI0)
- Serratia marcescens: pyrC, Dihydroorotase (Q9S3S1; by sequence model)
- Serratia proteamaculans (strain 568): pyrC, Dihydroorotase (A8GD09; by sequence model)
- Shewanella amazonensis (strain ATCC BAA-1098 / SB2B): pyrC, Dihydroorotase (A1S9L6; by sequence model)
- Shewanella baltica (strain OS155 / ATCC BAA-1091): pyrC, Dihydroorotase (A3D7V9; by sequence model)
- Shewanella baltica (strain OS185): pyrC, Dihydroorotase (A6WK08; by sequence model)
- Shewanella baltica (strain OS195): pyrC, Dihydroorotase (A9L3F5; by sequence model)
- Shewanella baltica (strain OS223): pyrC, Dihydroorotase (B8E4P5; by sequence model)
- Shewanella denitrificans (strain OS217 / ATCC BAA-1090 / DSM 15013): pyrC, Dihydroorotase (Q12NL3; by sequence model)
- Shewanella frigidimarina (strain NCIMB 400): pyrC, Dihydroorotase (Q087W5; by sequence model)
- Shewanella halifaxensis (strain HAW-EB4): pyrC, Dihydroorotase (B0TRS6; by sequence model)
- Shewanella loihica (strain ATCC BAA-1088 / PV-4): pyrC, Dihydroorotase (A3QAV2; by sequence model)
- Shewanella oneidensis (strain ATCC 700550 / JCM 31522 / CIP 106686 / LMG 19005 / NCIMB 14063 / MR-1): pyrC, Dihydroorotase (Q8EB40; by sequence model)
- Shewanella pealeana (strain ATCC 700345 / ANG-SQ1): pyrC, Dihydroorotase (A8H7J4; by sequence model)
- Shewanella piezotolerans (strain WP3 / JCM 13877): pyrC, Dihydroorotase (B8CT15; by sequence model)
- Shewanella putrefaciens (strain CN-32 / ATCC BAA-453): pyrC, Dihydroorotase (A4Y9S5; by sequence model)
- Shewanella sediminis (strain HAW-EB3): pyrC, Dihydroorotase (A8FZC6; by sequence model)
- Shewanella sp. (strain ANA-3): pyrC, Dihydroorotase (A0L0B8; by sequence model)
- Shewanella sp. (strain MR-4): pyrC, Dihydroorotase (Q0HLX7; by sequence model)
- Shewanella sp. (strain MR-7): pyrC, Dihydroorotase (Q0HRV9; by sequence model)
- Shewanella sp. (strain W3-18-1): pyrC, Dihydroorotase (A1RGK8; by sequence model)
- Shewanella woodyi (strain ATCC 51908 / MS32): pyrC, Dihydroorotase (B1KEK5; by sequence model)
- Shigella boydii serotype 18 (strain CDC 3083-94 / BS512): pyrC, Dihydroorotase (B2TTK9; by sequence model)
- Shigella boydii serotype 4 (strain Sb227): pyrC, Dihydroorotase (Q31ZB7; by sequence model)
- Shigella dysenteriae serotype 1 (strain Sd197): pyrC, Dihydroorotase (Q32ES3; by sequence model)
- Shigella flexneri: pyrC, Dihydroorotase (Q83RT8; by sequence model)
- Shigella flexneri serotype 5b (strain 8401): pyrC, Dihydroorotase (Q0T5X0; by sequence model)
- Shigella sonnei (strain Ss046): pyrC, Dihydroorotase (Q3Z354; by sequence model)
- Shouchella clausii (strain KSM-K16) (Alkalihalobacillus clausii): pyrC, Dihydroorotase (Q5WFJ0; by sequence model)
- Sinorhizobium fredii (strain NBRC 101917 / NGR234): pyrC, Dihydroorotase (C3MF80; by sequence model)
- Sinorhizobium medicae (strain WSM419) (Ensifer medicae): pyrC, Dihydroorotase (A6U5N6; by sequence model)
- Solibacter usitatus (strain Ellin6076): pyrC, Dihydroorotase (Q01V55; by sequence model)
- Sphingopyxis alaskensis (strain DSM 13593 / LMG 18877 / RB2256) (Sphingomonas alaskensis): pyrC, Dihydroorotase (Q1GT81; by sequence model)
- Squalus acanthias (Spiny dogfish): CAD, Multifunctional protein CAD (Q91437; by similarity)
- Staphylococcus aureus (strain COL): pyrC, Dihydroorotase (Q5HGN1; by sequence model)
- Staphylococcus aureus (strain MRSA252): pyrC, Dihydroorotase (Q6GHN4; by sequence model)
- Staphylococcus aureus (strain MSSA476): pyrC, Dihydroorotase (Q6GA12; by sequence model)
- Staphylococcus aureus (strain MW2): pyrC, Dihydroorotase (P65907; by sequence model)
- Staphylococcus aureus (strain Mu50 / ATCC 700699): pyrC, Dihydroorotase (P65905; by sequence model)
- Staphylococcus aureus (strain N315): pyrC, Dihydroorotase (P65906; by sequence model)
- Staphylococcus epidermidis (strain ATCC 12228 / FDA PCI 1200): pyrC, Dihydroorotase (Q8CPJ6; by sequence model)
- Staphylococcus epidermidis (strain ATCC 35984 / DSM 28319 / BCRC 17069 / CCUG 31568 / BM 3577 / RP62A): pyrC, Dihydroorotase (Q5HPZ0; by sequence model)
- Streptococcus pneumoniae (strain ATCC BAA-255 / R6): pyrC, Dihydroorotase (Q8DPQ5; by sequence model)
- Streptococcus pneumoniae serotype 4 (strain ATCC BAA-334 / TIGR4): pyrC, Dihydroorotase (Q97QN4; by sequence model)
- Streptococcus pyogenes serotype M1: pyrC, Dihydroorotase (Q9A071; by sequence model)
- Streptococcus pyogenes serotype M18 (strain MGAS8232): pyrC, Dihydroorotase (Q7CNB0; by sequence model)
- Streptococcus pyogenes serotype M3 (strain ATCC BAA-595 / MGAS315): pyrC, Dihydroorotase (P0DD64; by sequence model)
- Streptococcus pyogenes serotype M3 (strain SSI-1): pyrC, Dihydroorotase (P0DD65; by sequence model)
- Streptococcus pyogenes serotype M6 (strain ATCC BAA-946 / MGAS10394): pyrC, Dihydroorotase (Q5XCK2; by sequence model)
- Streptococcus thermophilus (strain ATCC BAA-250 / LMG 18311): pyrC, Dihydroorotase (Q5M4C1; by sequence model)
- Streptococcus thermophilus (strain CNRZ 1066): pyrC, Dihydroorotase (Q5LZQ6; by sequence model)
- Streptomyces coelicolor (strain ATCC BAA-471 / A3(2) / M145): pyrC, Dihydroorotase (Q9KXR3; by sequence model)
- Stutzerimonas stutzeri (strain A1501) (Pseudomonas stutzeri): pyrC, Dihydroorotase (A4VIU5; by sequence model)
- Sulfolobus acidocaldarius (strain ATCC 33909 / DSM 639 / JCM 8929 / NBRC 15157 / NCIMB 11770): pyrC, Dihydroorotase (O08357; by sequence model)
- Sulfurihydrogenibium sp. (strain YO3AOP1): pyrC, Dihydroorotase (B2V5I6; by sequence model)
- Sulfurisphaera tokodaii (strain DSM 16993 / JCM 10545 / NBRC 100140 / 7) (Sulfolobus tokodaii): pyrC, Dihydroorotase (Q970X5; by sequence model)
- Synechococcus sp. (strain CC9605): pyrC, Dihydroorotase (Q3AKY8; by sequence model)
- Synechococcus sp. (strain CC9902): pyrC, Dihydroorotase (Q3AYG9; by sequence model)
- Synechococcus sp. (strain RCC307): pyrC, Dihydroorotase (A5GR03; by sequence model)
- Synechocystis sp. (strain ATCC 27184 / PCC 6803 / Kazusa): pyrC, Dihydroorotase (P74438; by sequence model)
- Syntrophobacter fumaroxidans (strain DSM 10017 / MPOB): pyrC, Dihydroorotase (A0LK22; by sequence model)
- Syntrophotalea carbinolica (strain DSM 2380 / NBRC 103641 / GraBd1) (Pelobacter carbinolicus): pyrC, Dihydroorotase (Q3A449; by sequence model)
- Syntrophus aciditrophicus (strain SB): pyrC, Dihydroorotase (Q2LVI3; by sequence model)
- Teredinibacter turnerae (strain ATCC 39867 / T7901): pyrC, Dihydroorotase (C5BNK6; by sequence model)
- Thermoanaerobacter pseudethanolicus (strain ATCC 33223 / 39E) (Clostridium thermohydrosulfuricum): pyrC, Dihydroorotase (B0KA35; by sequence model)
- Thermoanaerobacter sp. (strain X514): pyrC, Dihydroorotase (B0K2E8; by sequence model)
- Thermococcus kodakarensis (strain ATCC BAA-918 / JCM 12380 / KOD1) (Pyrococcus kodakaraensis (strain KOD1)): pyrC, Dihydroorotase (Q5JJ91; by sequence model)
- Thermoplasma acidophilum (strain ATCC 25905 / DSM 1728 / JCM 9062 / NBRC 15155 / AMRC-C165): pyrC, Dihydroorotase (Q9HIM0; by sequence model)
- Thermoplasma volcanium (strain ATCC 51530 / DSM 4299 / JCM 9571 / NBRC 15438 / GSS1): pyrC, Dihydroorotase (Q97C35; by sequence model)
- Thermotoga maritima (strain ATCC 43589 / DSM 3109 / JCM 10099 / NBRC 100826 / MSB8): pyrC, Putative dihydroorotase (Q9WYH0; by similarity)
- Thermus aquaticus: pyrC, Dihydroorotase (P96081; by sequence model)
- Thermus thermophilus (strain ATCC 27634 / DSM 579 / HB8): pyrC, Dihydroorotase (Q5SK67; by sequence model)
- Trichlorobacter lovleyi (strain ATCC BAA-1151 / DSM 17278 / SZ) (Geobacter lovleyi): pyrC, Dihydroorotase (B3E3I1; by sequence model)
- Variovorax paradoxus (strain S110): pyrC, Dihydroorotase (C5CMK6; by sequence model)
- Vibrio atlanticus (strain LGP32) (Vibrio splendidus (strain Mel32)): pyrC, Dihydroorotase (B7VQP0; by sequence model)
- Vibrio campbellii (strain ATCC BAA-1116): pyrC, Dihydroorotase (A7N655; by sequence model)
- Vibrio cholerae serotype O1 (strain ATCC 39315 / El Tor Inaba N16961): pyrC, Dihydroorotase (Q9KL24; by sequence model)
- Vibrio parahaemolyticus serotype O3:K6 (strain RIMD 2210633): pyrC, Dihydroorotase (Q87J46; by sequence model)
- Vibrio vulnificus (strain CMCP6): pyrC, Dihydroorotase (Q8D3T9; by sequence model)
- Vibrio vulnificus (strain YJ016): pyrC, Dihydroorotase (Q7MFB3; by sequence model)
- Wolbachia sp. subsp. Brugia malayi (strain TRS): pyrC, Dihydroorotase (Q5GSJ0; by sequence model)
- Wolbachia sp. subsp. Drosophila simulans (strain wRi): pyrC, Dihydroorotase (C0R5K8; by sequence model)
- Yersinia enterocolitica serotype O:8 / biotype 1B (strain NCTC 13174 / 8081): pyrC, Dihydroorotase (A1JN45; by sequence model)
- Yersinia pestis: pyrC, Dihydroorotase (Q8ZFU4; by sequence model)
- Yersinia pestis (strain Pestoides F): pyrC, Dihydroorotase (A4TLT2; by sequence model)
- Yersinia pestis bv. Antiqua (strain Angola): pyrC, Dihydroorotase (A9R7Y6; by sequence model)
- Yersinia pestis bv. Antiqua (strain Antiqua): pyrC, Dihydroorotase (Q1C6L6; by sequence model)
- Yersinia pestis bv. Antiqua (strain Nepal516): pyrC, Dihydroorotase (Q1CI09; by sequence model)
- Yersinia pseudotuberculosis serotype I (strain IP32953): pyrC, Dihydroorotase (Q669K2; by sequence model)
- Yersinia pseudotuberculosis serotype IB (strain PB1/+): pyrC, Dihydroorotase (B2K767; by sequence model)
- Yersinia pseudotuberculosis serotype O:1b (strain IP 31758): pyrC, Dihydroorotase (A7FH16; by sequence model)
- Yersinia pseudotuberculosis serotype O:3 (strain YPIII): pyrC, Dihydroorotase (B1JHH4; by sequence model)

Literature: PMID:24332717, PMID:24314009, PMID:13163076, PMID:6142052, PMID:20676924, PMID:15381710, PMID:15610022
